Pathway: 7-cyano-7-deazaguanine biosynthesis
Organism: Rickettsia massiliae (strain Mtu5)

Class: Purine metabolism

Member: 7-cyano-7-deazaguanine synthase, gene queC (RMA_1106), UniProt A8F2I5, EC 6.3.4.20
  7-carboxy-7-carbaguanine + NH4(+) + 2 ATP => 7-cyano-7-carbaguanine + 2 AMP + 2 diphosphate + 2 H(+) [RHEA:27982]
  7-carboxy-7-carbaguanine + ATP + H(+) => 7-carboxyadenylyl-7-carbaguanine + diphosphate [RHEA:85175]
  7-carboxyadenylyl-7-carbaguanine + NH4(+) => 7-amido-7-carbaguanine + AMP + 2 H(+) [RHEA:85179]
  7-amido-7-carbaguanine + ATP => 7-iminomethyladenylyl-7-carbaguanine + diphosphate [RHEA:85183]
  7-iminomethyladenylyl-7-carbaguanine => 7-cyano-7-carbaguanine + AMP + H(+) [RHEA:85187]
  Cofactors: Zn(2+)
  Function: Catalyzes the ATP-dependent conversion of 7-carboxy-7-deazaguanine (CDG) to 7-cyano-7-deazaguanine (preQ(0)).
  Evidence for the pathway: by sequence model
